EC 2.7.1.40: pyruvate kinase (BRENDA) (part 7 of 17)
Reaction: ATP + pyruvate = ADP + phosphoenolpyruvate
Molecular weight in Staphylococcus aureus: 53100 Da (4 * 65100, about, full-length enzyme, sequence calculation, 4 * 53100, about, C-terminally truncated enzyme mutant, sequence calculation) [Zoraghi 2010]; 65100 Da (4 * 65100, about, full-length enzyme, sequence calculation, 4 * 53100, about, C-terminally truncated enzyme mutant, sequence calculation) [Zoraghi 2010]; 215000 Da (His-tagged C-terminally truncated enzyme mutant, gel filtration) [Zoraghi 2010]; 250000 Da (His-tagged full-length enzyme, gel filtration) [Zoraghi 2010]
pH optimum in Staphylococcus aureus: 7.5 (assay at) [Zoraghi 2010, El-Sayed 2016]
Temperature optimum in Staphylococcus aureus: 30 °C (assay at) [Axerio-Cilies 2012, El-Sayed 2016]; 37 °C (assay at) [Zoraghi 2010]
Cloning in Staphylococcus aureus: gene pyk, phylogenetic tree, expression of His-tagged full-length and C-terminally truncated enzymes in Escherichia coli strain BL-21(DE3) [Zoraghi 2010]
Purification in Staphylococcus aureus: recombinant His-tagged full-length and C-terminally truncated enzymes from Escherichia coli strain BL-21(DE3) by nickel affiniy chromatography [Zoraghi 2010]
Application in Staphylococcus aureus: drug development (MRSA PK is a potentially attractive drug target) [Axerio-Cilies 2012]; drug development (the enzyme is a potential target for development of novel antibiotics) [Kumar 2012]; drug development (structural features of MRSA that are distinct from the human enzyme features makes the Staphylococcus enzyme an antimicrobial target) [Labriere 2017]
Names used in Staphylococcus aureus: MRSA PK [Axerio-Cilies 2012, Zoraghi 2010, El-Sayed 2016]

Protein in Rattus norvegicus: studied in [Imamura 1982, Schering 1982, Kayne 1973, Feksa 2004, Feksa 2003, Feksa 2005, Peltier 2005, Detaille 2008, Doran 2008, Lepper 2009, Ryu 2008, O’Connell 2008, Delwing 2009, Ishida 2009]; male Donryu; adult albino [Nagao 1982]; female Wistar; adult albino [Srivastava 1985]; fed with vitamin E-replete and -defcient diet [Ameho 2008]
Natural substrates and products in Rattus norvegicus: ADP + phosphoenolpyruvate -> ATP + pyruvate (the enzyme catalyzes an important regulatory step in the glycolysis pathway, the main route that provides energy for brain function) [Feksa 2003]
Substrates and products in Rattus norvegicus: ADP + phosphoenolpyruvate -> ATP + pyruvate [Imamura 1982, Nagao 1982, Srivastava 1985, Kayne 1973, Feksa 2004, Feksa 2003, Feksa 2005, Peltier 2005, Lepper 2009, Ryu 2008, O’Connell 2008, Delwing 2009, Ishida 2009]; IDP + phosphoenolpyruvate -> ITP + pyruvate [Imamura 1982]; ADP + phosphoenolpyruvate -> ATP + pyruvate (best nucleoside diphosphate substrate) [Schering 1982]; CDP + phosphoenolpyruvate -> CTP + pyruvate (less effective than ADP) [Schering 1982]; GDP + phosphoenolpyruvate -> GTP + pyruvate (less effective than ADP) [Schering 1982]; IDP + phosphoenolpyruvate -> ITP + pyruvate (less effective than ADP) [Schering 1982]; UDP + phosphoenolpyruvate -> UTP + pyruvate (less effective than ADP) [Schering 1982]; specificity overview [Kayne 1973]
Cofactors in Rattus norvegicus: ADP [Feksa 2005, Peltier 2005, Lepper 2009, Ryu 2008, O’Connell 2008, Delwing 2009, Ishida 2009]
Metals and ions in Rattus norvegicus: Mg2+ [Imamura 1982, Schering 1982]; K+ [Schering 1982]
Activators (+) in Rattus norvegicus: Insulin (stimulation) [Imamura 1982]; D-fructose 1,6-diphosphate (activation) [Schering 1982]; D-fructose 1,6-diphosphate (not) [Srivastava 1985]; Myxothiazol (0.0001 mM) [Peltier 2005]; D-fructose 1,6-bisphosphate [Ryu 2008]
Inhibitors (-) in Rattus norvegicus: ATP (L- and R-type isozyme; phosphorylated enzyme is more sensitive than unphosphorylated enzyme) [Imamura 1982]; catecholamine [Imamura 1982]; glucagon [Imamura 1982]; L-alanine (L- and M2-type, not M1-type isozyme) [Imamura 1982]; L-phenylalanine (L- and M2-type, not M1-type isozyme) [Imamura 1982]; phosphorylation by cAMP-dependent protein kinase, L- and R-type isozyme [Imamura 1982]; Ca2+ [Schering 1982]; cysteine (fructose 1,6-diphosphate protects) [Schering 1982]; D-serine [Schering 1982]; L-alanine (fructose 1,6-diphosphate restores) [Schering 1982]; L-phenylalanine (fructose 1,6-diphosphate protects) [Schering 1982]; no phosphorylation [Schering 1982]; threonine (fructose 1,6-diphosphate protects) [Schering 1982]; tyrosine (fructose 1,6-diphosphate partially protects) [Schering 1982]; valine (fructose 1,6-diphosphate protects) [Schering 1982]; AMP (not) [Srivastava 1985]; Ca2+ (strong at saturating phosphoenolpyruvate concentrations) [Srivastava 1985]; L-phenylalanine (strong) [Srivastava 1985]; cystine (inhibits by two different mechanisms, one through the competition with ADP and phosphoenolpyruvate, and the other non-competitively, probable through oxidation of the thiol groups of the enzyme. GSH and cysteamine fully prevent and reverse the inhibition caused by cystine) [Feksa 2004]; Phe (competitive with ADP and phosphoenolpyruvate, Ala prevents inhibition) [Feksa 2003]; phenylpyruvate (competitive with ADP and phosphoenolpyruvate, Ala prevents inhibition) [Feksa 2003]; cystine (2.5 mM, significant inhibition) [Feksa 2005]; L-phenylalanine (3 mM, significant inhibition) [Feksa 2005]; L-tryptophan (1 mM, significant inhibition) [Feksa 2005]; alanine and serine cause no affection of activity but prevent the inhibition caused by phenylalanine, tryptophan or cystine [Feksa 2005]; adenosine (0.01 mM) [Peltier 2005]; hexanoate (0.5 mM) [Peltier 2005]; MgATP2- (potent inhibitor) [Peltier 2005]; monensin (0.0005 mM) [Peltier 2005]; silibinin (inhibitory to pyruvate kinase, resulting in dose-dependently reduced glycolysis from carbohydrates and a fall in ATP-toADP ratio, together with an increase in lactate-to-pyruvate ratio in perifused hepatocyte) [Detaille 2008]; cysteamine or glutathione per se do not modify enzymatic activity, but prevent the toxic effects of lead [Lepper 2009]; Pb2+ (lead inhibits pyruvate kinase activity in a dose-dependent manner by interaction with its thiol groups) [Lepper 2009]; activation of the high-affinity IgE receptor FcepsilonRI in RBL-2H3 cells causes the rapid phosphorylation of tyrosine residues in M2PK, associated with a decrease in M2PK enzymatic activity [Ryu 2008]
Inhibitors (-) in Rattus norvegicus: NaF (non-specific phosphoenolpyruvate kinase inhibitor) [Ryu 2008]; L-Arg added to the incubation medium does not alter pyruvate kinase activity in hippocampus, cerebral cortex, and striatum [Delwing 2009]
Ki in Rattus norvegicus: 1.9 mM for tryptophan (apparent value) [Feksa 2005]
KM in Rattus norvegicus: 0.049-0.1 mM for IDP (cosubstrate phosphoenolpyruvate) [Imamura 1982]; 0.082-0.4 mM for ADP (L-type isozyme, pH 7.4, 37°C) [Imamura 1982]; 0.3-0.96 mM for phosphoenolpyruvate (L-type, pH 7.4, 37°C) [Imamura 1982]; 0.4-0.6 mM for ADP (R-type isozyme, pH 7.4, 37°C) [Imamura 1982]; 0.4-0.57 mM for phosphoenolpyruvate (M2-type isozyme, pH 7.4, 37°C) [Imamura 1982]; 0.98-1 mM for ADP (M1-type isozyme, pH 7.4, 37°C) [Imamura 1982]; 1.4 mM for phosphoenolpyruvate (R-type isozyme, pH 7.4, 37°C) [Imamura 1982]; 1.4-1.5 mM for ADP (M2-type isozyme, pH 7.4, 37°C) [Imamura 1982]; kinetic parameters [Schering 1982, Kayne 1973]; 0.082-0.4 mM for ADP (pH 7.1, 37°C) [Schering 1982]; 0.67 mM for GDP (pH 7.1, 37°C) [Schering 1982]; 1.25 mM for UDP (pH 7.1, 37°C) [Schering 1982]; 0.18 mM for phosphoenolpyruvate (pH 7.4, 37°C) [Srivastava 1985]; 0.4-0.6 mM for ADP (pH 7.4, 37°C) [Srivastava 1985]; 0.4-0.57 mM for phosphoenolpyruvate (pH 7.4, 37°C) [Srivastava 1985]; 0.83 mM for ADP (in the presence of ATP, pH 7.4, 37°C) [Srivastava 1985]; kinetics overview [Kayne 1973]; 0.05 mM for phosphoenolpyruvate [Feksa 2004]; 1.3 mM for ADP [Feksa 2004]; 0.07 mM for phosphoenolpyruvate (apparent value) [Feksa 2005]; 1.05 mM for ADP (apparent value) [Feksa 2005]; 0.27 mM for phosphoenolpyruvate (in the absence of the high-affinity IgE receptor FcepsilonRI) [Ryu 2008]; 0.59 mM for phosphoenolpyruvate (in the presence of the high-affinity IgE receptor FcepsilonRI) [Ryu 2008]
Specific activity in Rattus norvegicus: 307 µmol/min/mg (pH 7.4, 37°C, R-type isozyme) [Imamura 1982]; 380 µmol/min/mg (M1-type isozyme, pH 7.4, 37°C) [Imamura 1982]; 520 µmol/min/mg (M2-type isozyme, 25°C, pH 7.4) [Imamura 1982]; 770 µmol/min/mg (M2-type isozyme, 37°C, pH 7.4) [Imamura 1982]; 780 µmol/min/mg (M1-type isozyme, 37°C, pH 7.4) [Imamura 1982]; 1341 µmol/min/mg (pH 7.1, 37°C) [Schering 1982]; 593 µmol/min/mg (pH 7.4, 37°C) [Srivastava 1985]
Function in Rattus norvegicus: malfunction (FcepsilonRI-mediated inhibition of M2-type PK is required for mast cell degranulation) [Ryu 2008]; physiological function (vesicle-associated pyruvate kinase can support vesicular glutamate and other neurotransmitter uptake in the presence of its substrates) [Ishida 2009]
Localisation in Rattus norvegicus: cytosol [Lepper 2009]; vesicle [Ishida 2009]
Source tissue in Rattus norvegicus: brain (M1-type isozyme) [Imamura 1982]; erythrocyte (R-type isozyme) [Imamura 1982]; fetus (M2-type isozyme) [Imamura 1982]; heart (type M-isozyme) [Imamura 1982]; hematopoietic system (R-type isozyme) [Imamura 1982]; liver (L-type: major, M2-type: minor isozyme) [Imamura 1982]; tissue distribution [Imamura 1982]; muscle (skeletal) [Imamura 1982, Kayne 1973]; muscle (type M-isozyme) [Imamura 1982]; Yoshida AH-130 cell (M2-type isozyme) [Imamura 1982]; lung (M2-type isozyme) [Schering 1982]; muscle [Nagao 1982]; sarcoma cell (S-type isozyme) [Nagao 1982]; brain [Srivastava 1985, Feksa 2004, Feksa 2003, Feksa 2005, Delwing 2009, Ishida 2009]; adipose tissue [Kayne 1973]; cell culture [Kayne 1973]; heart [Kayne 1973, Peltier 2005]; kidney [Kayne 1973]; cerebral cortex [Feksa 2004, Feksa 2003]; hepatocyte [Detaille 2008]; skeletal muscle (comparison of young adult and old animal. During ageing, 69 proteins exhibit a drastically changed expression. Levels of pyruvate kinase, enolase and phosphofructokinase decrease, while mitochondrial ATP synthase, succinate dehydrogenase, malate dehydrogenase, isocitrate dehydrogenase and adenylate kinase are increased in senescent fibres) [Doran 2008]; brain cortex cell line [Lepper 2009]; RBL-2H3 cell [Ryu 2008]; skeletal muscle [O’Connell 2008]; hippocampus [Delwing 2009]
Post-translational modification in Rattus norvegicus: phosphoprotein [O’Connell 2008]
Subunits in Rattus norvegicus: tetramer (4 * 62000-66000, SDS-PAGE) [Schering 1982]; tetramer (S-type isozyme, SDS-PAGE) [Nagao 1982]; x * 57000, SDS-PAGE [Srivastava 1985]; structure overview [Kayne 1973]
Molecular weight in Rattus norvegicus: 224000 Da (gel filtration) [Schering 1982]; 240000 Da (gel filtration) [Nagao 1982]; 57000 Da (x * 57000, SDS-PAGE) [Srivastava 1985]; overview [Kayne 1973]; 250000 Da [Kayne 1973]; 57800 Da (gel filtration) [O’Connell 2008]
pH optimum in Rattus norvegicus: 6.5 [Schering 1982]; 6.5 (at 0.125 mM phosphoenolpyruvate) [Srivastava 1985]; 7 (at saturating phosphoenolpyruvate concentration: 1.25 mM) [Srivastava 1985]
pH range in Rattus norvegicus: 5.7-8.5 (1.25 mM phosphoenolpyruvate, about half-maximal activity at pH 5.7 and 8.5, about 80% of maximal activity at pH 7.4) [Srivastava 1985]; 6-7.3 (0.125 mM phosphoenolpyruvate, about half-maximal activity at pH 6 and pH 7.3) [Srivastava 1985]
Temperature optimum in Rattus norvegicus: 37 °C (assay at) [Imamura 1982, Schering 1982, Srivastava 1985]
pI in Rattus norvegicus: 5.8 [Schering 1982]; 6.6 (there are two pI-values of pI 6.6 and 7.2, isoelectric focusing) [O’Connell 2008]; 7.2 (there are two pI-values of pI 6.6 and 7.2, isoelectric focusing) [O’Connell 2008]
Stability in Rattus norvegicus: fructose 1,6-diphosphate and bovine serum albumin stabilize [Imamura 1982]; phosphate buffer, MgSO4, 2-mercaptoethanol, fructose 1,6-diphosphate stabilize during purification at room temperature [Imamura 1982]
Storage in Rattus norvegicus: -15°C, in 20 mM Tris-HCl, pH 6.8, 1 mM MgCl2, 0.1 mM dithiothreitol, 2 months [Srivastava 1985]
Crystal structure in Rattus norvegicus: liver L-type isozyme, erythrocytic R-type isozyme, M1- and M2-type isozymes [Imamura 1982]
Purification in Rattus norvegicus: multiple isozymes [Imamura 1982]; partially purified enzyme preparations from various organisms: overview [Kayne 1973]
Application in Rattus norvegicus: medicine (vitamin E-deficient diets decrease serum alpha-tocopherol and increase pyruvate kinase activity in a time-dependent manner. The vitamin E-deficient diet increases plasma protein carbonyls but does not affect malondialdehyde. Dietary quercetin supplementation increases quercetin and its metabolites in plasma and liver but does not affect vitamin E deficiency-induced changes in plasma alpha-tocopherol, pyruvate kinase or protein carbonyls. Plasma isorhamnetin and its disposition in muscle are enhanced by the vitamin E deficient diet, as compared to the vitamin E-replete diet. Tamarixetin disposition in muscle is decreased by the vitamin E-deficient diet) [Ameho 2008]; nutrition (vitamin E-deficient diets decrease serum alpha-tocopherol and increase pyruvate kinase activity in a time-dependent manner. The vitamin E-deficient diet increases plasma protein carbonyls but does not affect malondialdehyde. Dietary quercetin supplementation increases quercetin and its metabolites in plasma and liver but does not affect vitamin E deficiency-induced changes in plasma alpha-tocopherol, pyruvate kinase or protein carbonyls. Plasma isorhamnetin and its disposition in muscle are enhanced by the vitamin E deficient diet, as compared to the vitamin E-replete diet. Tamarixetin disposition in muscle is decreased by the vitamin E-deficient diet) [Ameho 2008]; medicine (during ageing, 69 proteins exhibit a drastically changed expression in skeletal muscle. Levels of pyruvate kinase, enolase and phosphofructokinase decrease, while mitochondrial ATP synthase, succinate dehydrogenase, malate dehydrogenase, isocitrate dehydrogenase and adenylate kinase are increased in senescent fibres) [Doran 2008]
Names used in Rattus norvegicus: ATP:pyruvate 2-O-phosphotransferase [Lepper 2009]; M2-type pyruvate kinase [Ryu 2008]; M2PK [Ryu 2008]; pyruvate kinase isozyme M1 [O’Connell 2008]; phosphoenolpyruvate kinase [Delwing 2009]; vesicle-associated pyruvate kinase [Ishida 2009]

Protein in Ricinus communis: castor bean, var. Baker 296 [Ireland 1980, Plaxton 1990]; cv. Hale [Plaxton 1988]; studied in [Ambasht 2002, Hu 1996, Turner 2005]; isoform Pka [Wan 1995]
Reaction and mechanism in Ricinus communis: ATP + pyruvate = ADP + phosphoenolpyruvate (mechanism) [Ambasht 2002]
Natural substrates and products in Ricinus communis: ADP + phosphoenolpyruvate -> ATP + pyruvate (physiological role) [Ambasht 2002]
Substrates and products in Ricinus communis: ADP + phosphoenolpyruvate -> ATP + pyruvate (best nucleoside diphosphate substrate) [Ireland 1980]; CDP + phosphoenolpyruvate -> CTP + pyruvate (less effective than ADP) [Ireland 1980]; GDP + phosphoenolpyruvate -> GTP + pyruvate (less effective than ADP) [Ireland 1980]; IDP + phosphoenolpyruvate -> ITP + pyruvate (less effective than ADP) [Ireland 1980]; UDP + phosphoenolpyruvate -> UTP + pyruvate (less effective than ADP) [Ireland 1980]; ADP + phosphoenolpyruvate -> ATP + pyruvate [Plaxton 1988, Plaxton 1990, Ambasht 2002, Turner 2005]; ADP + phosphoenolpyruvate <=> ATP + pyruvate [Hu 1996]
Cofactors in Ricinus communis: ADP [Turner 2005]
Metals and ions in Ricinus communis: K+ (fulfills requirement for monovalent cation) [Ireland 1980]; Mg2+ (requirement) [Ireland 1980, Plaxton 1988, Hu 1996]; Mg2+ (Km-value 0.45 mM for isozyme PKc, 1.6 mM for isozyme PKp) [Ireland 1980]; Mg2+ (fulfills absolute requirement for divalent cation) [Ireland 1980]; Mn2+ (requirement) [Ireland 1980]; Mn2+ (fulfills absolute requirement for divalent cation) [Ireland 1980]; Mn2+ (Km-value 0.05 mM for isozyme PKc, 0.5 mM for isozyme PKp) [Ireland 1980]; NH4+ (requirement) [Ireland 1980]; K+ (requirement) [Plaxton 1988, Hu 1996]; K+ [Ambasht 2002]; overview [Ambasht 2002]; absolute requirement for a bivalent and a monovalent cation with Mg2+ and K+ fulfilling this [Hu 1996]; activity is independent of free Mg2+ concentration in the range 4-20 mM [Turner 2005]
Activators (+) in Ricinus communis: dithiothreitol (required for optimal activity) [Plaxton 1988]; aspartate (allosteric activator) [Turner 2005]
Inhibitors (-) in Ricinus communis: citrate [Ireland 1980, Hu 1996]; pyruvate (product inhibition) [Ireland 1980]; L-glutamate [Hu 1996]; oxalate [Hu 1996]; 3-phosphoglycerate (80% activity at pH 6.4, 86% activity at pH 7.4) [Turner 2005]; ATP (IC50: 8.8 mM at pH 6.4, IC50: 13.7 mM at pH 7.4) [Turner 2005]; citrate (IC50: 9.2 mM at pH 6.4, IC50: 14.2 mM at pH 7.4) [Turner 2005]; D-fructose 1,6-bisphosphate (IC50: 8.4 mM at pH 6.4, IC50: 8.0 mM at pH 7.4) [Turner 2005]; diphosphate (IC50: 9.8 mM at pH 6.4, IC50: 17.2 mM at pH 7.4) [Turner 2005]; glutamate (IC50: 2.5 mM at pH 6.4, IC50: 1.2 mM at pH 7.4) [Turner 2005]; isocitrate (76% activity at pH 6.4, 91% activity at pH 7.4) [Turner 2005]; malate (78% activity at pH 6.4, 90% activity at pH 7.4) [Turner 2005]; not inhibited by 5 mM ADP [Turner 2005]
IC50 in Ricinus communis: 1.2 mM for glutamate (IC50: 2.5 mM at pH 6.4, IC50: 1.2 mM at pH 7.4) [Turner 2005]; 8 mM for D-fructose 1,6-bisphosphate (IC50: 8.4 mM at pH 6.4, IC50: 8.0 mM at pH 7.4) [Turner 2005]; 13.7 mM for ATP (IC50: 8.8 mM at pH 6.4, IC50: 13.7 mM at pH 7.4) [Turner 2005]; 14.2 mM for citrate (IC50: 9.2 mM at pH 6.4, IC50: 14.2 mM at pH 7.4) [Turner 2005]; 17.2 mM for diphosphate (IC50: 9.8 mM at pH 6.4, IC50: 17.2 mM at pH 7.4) [Turner 2005]
KM in Ricinus communis: kinetic parameters [Ireland 1980]; 0.03-0.05 mM for ADP (25°C, pH 7.9) [Ireland 1980]; 0.04-0.063 mM for phosphoenolpyruvate (25°C, pH 7.9) [Ireland 1980]; 0.04-0.063 mM for phosphoenolpyruvate (2 isozymes with different kinetic mechanisms) [Ireland 1980]; 0.049-0.1 mM for IDP (25°C, pH 7.9) [Ireland 1980]; 0.049-0.1 mM for IDP (cosubstrate phosphoenolpyruvate) [Ireland 1980]; 0.12 mM for ADP (cosubstrate UDP, isozyme PKc, 25°C, pH 7.9) [Ireland 1980]; 0.2-0.35 mM for ADP (25°C, pH 7.9) [Ireland 1980]; 0.2-0.35 mM for ADP (PKp-isozyme) [Ireland 1980]; 0.25-0.26 mM for GDP (IDP, isozyme PKc, 25°C, pH 7.9) [Ireland 1980]; 2.2 mM for GDP (isozyme PKp, 25°C, pH 7.9) [Ireland 1980]; 2.4 mM for UDP (isozyme PKp, 25°C, pH 7.9) [Ireland 1980]; 4 mM for IDP (isozyme PKp, 25°C, pH 7.9) [Ireland 1980]; assay and kinetics overview [Ambasht 2002]; 0.033 mM for phosphoenolpyruvate (pH 7.5, 30°C) [Hu 1996]; 0.037 mM for ADP (pH 7.5, 30°C) [Hu 1996]; 0.037 mM for ADP (ADP in form of MgADP-) [Hu 1996]; 0.087 mM for ADP (pH 6.5, 30°C) [Hu 1996]; 0.087 mM for ADP (ADP in form of MgADP-) [Hu 1996]; 0.089 mM for phosphoenolpyruvate (pH 6.5, 30°C) [Hu 1996]; 0.046 mM for ADP (at pH 7.4) [Turner 2005]; 0.046 mM for phosphoenolpyruvate (at pH 7.4) [Turner 2005]; 0.055 mM for ADP (at pH 7.4, in the presence of 10 mM glutamate) [Turner 2005]; 0.082 mM for phosphoenolpyruvate (at pH 6.4) [Turner 2005]; 0.09 mM for ADP (at pH 6.4) [Turner 2005]; 0.093 mM for phosphoenolpyruvate (at pH 7.4, in the presence of 10 mM glutamate) [Turner 2005]; 0.101 mM for ADP (at pH 6.4, in the presence of 10 mM glutamate) [Turner 2005]; 0.15 mM for phosphoenolpyruvate (at pH 6.4, in the presence of 10 mM glutamate) [Turner 2005]
Specific activity in Ricinus communis: 203 µmol/min/mg (pH 6.9, 30°C) [Plaxton 1988]; 51 µmol/min/mg (pH 6.5, 30°C) [Hu 1996]; 0.039 µmol/min/mg (clarified extract) [Turner 2005]; 73.1 µmol/min/mg (after 1874fold purification) [Turner 2005]
Localisation in Ricinus communis: cytosol (2 isozymes: a cytosolic and a plastid one) [Ireland 1980]; plastid (2 isozymes: a cytosolic and a plastid one) [Ireland 1980]; cytosol [Plaxton 1988, Hu 1996, Turner 2005]; leucoplast [Plaxton 1990, Wan 1995]
Source tissue in Ricinus communis: endosperm (developing) [Ireland 1980, Plaxton 1990]; seed [Ireland 1980, Plaxton 1990, Turner 2005]; endosperm (germinating (from 5 days old seedlings)) [Plaxton 1988]; leaf [Hu 1996]; cotyledon [Turner 2005]; endosperm (developing endosperm) [Turner 2005]
Variants in Ricinus communis: various N-terminal deletions and chimeric fusions to examine translocation signlaing mechanism [Wan 1995]
Subunits in Ricinus communis: tetramer (x * 56000 + x * 57000, SDS-PAGE) [Plaxton 1988]; overview [Ambasht 2002]; tetramer (2 * 56000 + 2 * 57000, SDS-PAGE) [Hu 1996]; homotetramer (4 * 56000, gel filtration) [Turner 2005]
Molecular weight in Ricinus communis: 56000 Da (x * 56000 + x * 57000, SDS-PAGE) [Plaxton 1988]; 57000 Da (x * 56000 + x * 57000, SDS-PAGE) [Plaxton 1988]; 240000 Da (gel filtration) [Plaxton 1988]; 305000 Da (gel filtration) [Plaxton 1990]; 56000 Da (2 * 56000 + 2 * 57000, SDS-PAGE) [Hu 1996]; 57000 Da (2 * 56000 + 2 * 57000, SDS-PAGE) [Hu 1996]; 56000 Da (4 * 56000, gel filtration) [Turner 2005]; 230000 Da (gel filtration) [Turner 2005]
pH optimum in Ricinus communis: 6.9-7.2 (isozyme PKc) [Ireland 1980]; 7.8 (isozyme PKp) [Ireland 1980]; 6.5 (broad) [Hu 1996]; 6.4-7.4 (displays a broad pH optimum of 6.4, however, more efficient substrate utilization is observed at pH 7.4) [Turner 2005]
pH range in Ricinus communis: 6-8.3 (isozyme PKc, about half-maximal activity at pH 6 and pH 8.3) [Ireland 1980]; 7.2-8.3 (isozyme Pkp, about half-maximal activity at pH 7.2 and pH 8.3) [Ireland 1980]; 5-8.25 [Turner 2005]
Temperature optimum in Ricinus communis: 25 °C (assay at) [Ireland 1980, Plaxton 1990]; 30 °C (assay at) [Plaxton 1988]
Thermal stability in Ricinus communis: 25 °C (in N-tris[hydroxymethyl]methyl-2-aminoethane-sulfonic acid buffer, pH 7.9, 1% glycerol, 0.04 mM DTT, isozyme PKp: t1/2: 1.5 min, ADP and MgCl2 preserve activity over 10 min, isozyme PKc: at least 30 min) [Ireland 1980]; 55 °C (5 min, 10% loss of activity) [Hu 1996]
Stability in Ricinus communis: cytosolic isozyme is much more stable than plastid isozyme, dithiothreitol plus glycerol stabilize plastid isozyme PKp during purification, isozyme PKp requires dithiothreitol or 2-mercaptoethanol during purification, cytosolic isozyme PKc is stable to dilution into 50 mM N-tris[hydroxymethyl]methyl-2-aminoethane-sulfonic acid buffer, pH 7.9 [Ireland 1980]; even in the presence of glycerol or ethylene glycol, Mg2+ and dithioerythritol, at protein concentrations below 0.4 mg/ml, the enzyme is very unstable during extraction and purification [Plaxton 1988]; 25 mM MES and 25 mM Bis-Tris propane as the assay buffer [Turner 2005]; at either pH value, the enzyme displays equivalent activity in 50 mM HEPES or a mixture of [Turner 2005]
Storage in Ricinus communis: 5°C, isozyme PKp in 50 mM phosphate buffer, pH 7, 50%, v/v, glycerol, 2 mM dithiothreitol, several months and isozyme PKc in 50 mM phosphate buffer, pH 7, at least 1 week [Ireland 1980]; -80°C, frozen with liquid N2, several months [Plaxton 1988]
Purification in Ricinus communis: partial, several isozymes [Ireland 1980]; overview [Ambasht 2002]; Butyl-Sepharose chromatography and Fractogel EMD DEAE-650 (S) anion-exchange chromatography [Turner 2005]
Names used in Ricinus communis: PKC [Turner 2005]

Protein in Arabidopsis thaliana: studied in [Andre 2007]; At3g52990 (Q94KE3), MBK5.16 (Q9FFP6), MCD7.8 (Q9FM97), MAH20.13 (Q9FNN1), At2g36580 (Q9SJQ0) [Wulfert 2020]
Natural substrates and products in Arabidopsis thaliana: ADP + phosphoenolpyruvate -> ATP + pyruvate [Wulfert 2020]
Substrates and products in Arabidopsis thaliana: ADP + phosphoenolpyruvate -> ATP + pyruvate [Andre 2007]
Cofactors in Arabidopsis thaliana: ADP (pyruvate kinase activity is not observed in the absence of ADP) [Andre 2007]
Metals and ions in Arabidopsis thaliana: K+ (strict requirement) [Andre 2007]; Mg2+ (strict requirement) [Andre 2007]; Mg2+ (required) [Wulfert 2020]
Activators (+) in Arabidopsis thaliana: 6-phosphogluconate (192% of activity at 0.05 mM) [Andre 2007]; not activated by 6-phosphogluconate [Andre 2007]; AMP (9% activation at 0.1 mM, cPK3) [Wulfert 2020]; fructose-1,6-bisphosphate (FBP, 22% activation at 1 mM, cPK1) [Wulfert 2020]; fructose-1,6-bisphosphate (FBP, 4% activation at 1 mM, cPK2) [Wulfert 2020]; L-serine (12% activation at 0.2 mM, cPK2) [Wulfert 2020]; no effect by L-serine and L-glutamate at 0.2 mM on cPK4, poor effect by fructose-1,6-bisphosphate at 1.0 mM [Wulfert 2020]; no effect by L-serine and L-glutamate at 0.2 mM on cPK5 [Wulfert 2020]; poor effect by AMP at 0.1 mM on cPK1 [Wulfert 2020]; poor effect by fructose-1,6-bisphosphate at 1 mM and L-glutamate at 0.2 mM on cPK3 [Wulfert 2020]
Inhibitors (-) in Arabidopsis thaliana: AMP (1 mM, 77% of activity remaining) [Andre 2007]; ATP (1 mM, 77% of activity remaining; 1 mM, 87% of activity remaining) [Andre 2007]; glyoxylate (5 mM, 79% of activity remaining; 5 mM, 83% of activity remaining) [Andre 2007]; iso-citrate (10 mM, 70% of activity remaining; 10 mM, 75% of activity remaining) [Andre 2007]; L-glutamate (5 mM, 30% of activity remaining, IC50: 2.1 mM, IC50: 6.2 mM; 5 mM, 59% of activity remaining, IC50: 6.2 mM) [Andre 2007]; not inhibited by 6-phosphogluconate, dithiothreitol or sodium tetrathionate; not inhibited by AMP, dithiothreitol or sodium tetrathionate [Andre 2007]; oxalate (0.2 mM, 50% of activity remaining; 0.2 mM, 71% of activity remaining, IC50: 0.41 mM) [Andre 2007]; oxaloacetate (2 mM, 82% of activity remaining; 2 mM, 88% of activity remaining) [Andre 2007]; AMP (90% inhibition at 0.1 mM, cPK2) [Wulfert 2020]; ATP (16% inhibition at 2 mM, cPK4; 24% inhibition at 2 mM, cPK2; 5% inhibition at 2 mM, cPK5; 73% inhibition at 2 mM, cPK3; 93% inhibition at 2 mM, cPK1) [Wulfert 2020]; citrate (74% inhibition at 4 mM, cPK2; 83% inhibition at 4 mM, cPK1; 93% inhibition at 4 mM, cPK3; 97% inhibition at 4 mM, cPK4; 98% inhibition at 4 mM, cPK5) [Wulfert 2020]; L-aspartate (31% inhibition at 0.2 mM, cPK1; 6% inhibition at 0.2 mM, cPK3) [Wulfert 2020]; L-glutamate (15% inhibition at 0.2 mM, cPK1) [Wulfert 2020]; no effect by L-serine and L-glutamate at 0.2 mM on cPK4, poor effects by L-aspartate at 0.2 mM and AMP at 0.1 mM; no effect by L-serine and L-glutamate at 0.2 mM on cPK5, poor effects by L-aspartate at 0.2 mM and AMP at 0.1 mM, and by fructose-1,6-bisphosphate at 1.0 mM; poor effect by L-serine at 0.2 mM on cPK3; poor effect by serine at 0.2 mM on cPK1; poor effects by L-glutamate and L-aspartate at 0.2 mM on cPK2 [Wulfert 2020]
IC50 in Arabidopsis thaliana: 0.41 mM for oxalate (0.2 mM, 71% of activity remaining, IC50: 0.41 mM) [Andre 2007]; 6.2 mM for L-glutamate (5 mM, 30% of activity remaining, IC50: 2.1 mM, IC50: 6.2 mM) [Andre 2007]; 6.2 mM for L-glutamate (5 mM, 59% of activity remaining, IC50: 6.2 mM) [Andre 2007]
KM in Arabidopsis thaliana: Michaelis-Menten kinetics [Wulfert 2020]; 0.03 mM for ADP (cPK2, pH 7.5, 25°C) [Wulfert 2020]; 0.05 mM for phosphoenolpyruvate (cPK5, pH 7.5, 25°C) [Wulfert 2020]; 0.06 mM for phosphoenolpyruvate (cPK1, pH 7.5, 25°C) [Wulfert 2020]; 0.07 mM for ADP (cPK4, pH 7.5, 25°C) [Wulfert 2020]; 0.14 mM for ADP (cPK3, pH 7.5, 25°C) [Wulfert 2020]; 0.15 mM for ADP (cPK1, pH 7.5, 25°C) [Wulfert 2020]; 0.17 mM for phosphoenolpyruvate (cPK3, pH 7.5, 25°C) [Wulfert 2020]; 0.17 mM for phosphoenolpyruvate (cPK4, pH 7.5, 25°C) [Wulfert 2020]; 0.34 mM for ADP (cPK5, pH 7.5, 25°C) [Wulfert 2020]; 0.76 mM for phosphoenolpyruvate (cPK2, pH 7.5, 25°C) [Wulfert 2020]
kcat in Arabidopsis thaliana: 1.53 s-1 for ADP (cPK1, pH 7.5, 25°C) [Wulfert 2020]; 1.53 s-1 for phosphoenolpyruvate (cPK1, pH 7.5, 25°C) [Wulfert 2020]; 2.4 s-1 for ADP (cPK3, pH 7.5, 25°C) [Wulfert 2020]; 2.4 s-1 for phosphoenolpyruvate (cPK3, pH 7.5, 25°C) [Wulfert 2020]; 3.05 s-1 for ADP (cPK2, pH 7.5, 25°C) [Wulfert 2020]; 3.05 s-1 for phosphoenolpyruvate (cPK2, pH 7.5, 25°C) [Wulfert 2020]; 4 s-1 for ADP (cPK4, pH 7.5, 25°C) [Wulfert 2020]; 4 s-1 for phosphoenolpyruvate (cPK4, pH 7.5, 25°C) [Wulfert 2020]; 6.68 s-1 for ADP (cPK5, pH 7.5, 25°C) [Wulfert 2020]; 6.68 s-1 for phosphoenolpyruvate (cPK5, pH 7.5, 25°C) [Wulfert 2020]
kcat/KM in Arabidopsis thaliana: 4.01 mM-1 s-1 for phosphoenolpyruvate (cPK2, pH 7.5, 25°C) [Wulfert 2020]; 10.2 mM-1 s-1 for ADP (cPK1, pH 7.5, 25°C) [Wulfert 2020]; 14.12 mM-1 s-1 for phosphoenolpyruvate (cPK3, pH 7.5, 25°C) [Wulfert 2020]; 17.14 mM-1 s-1 for ADP (cPK3, pH 7.5, 25°C) [Wulfert 2020]; 19.65 mM-1 s-1 for ADP (cPK5, pH 7.5, 25°C) [Wulfert 2020]; 23.53 mM-1 s-1 for phosphoenolpyruvate (cPK4, pH 7.5, 25°C) [Wulfert 2020]; 25.5 mM-1 s-1 for phosphoenolpyruvate (cPK1, pH 7.5, 25°C) [Wulfert 2020]; 57.14 mM-1 s-1 for ADP (cPK4, pH 7.5, 25°C) [Wulfert 2020]; 101.67 mM-1 s-1 for ADP (cPK2, pH 7.5, 25°C) [Wulfert 2020]; 133.6 mM-1 s-1 for phosphoenolpyruvate (cPK5, pH 7.5, 25°C) [Wulfert 2020]

References:
[Imamura 1982] Imamura, K.; Tanaka, T. Pyruvate kinase isozymes from rat (1982), Methods Enzymol., 90, 150-165.
[Schering 1982] Schering, B.; Eigenbrodt, E.; Linder, D.; Schoner, W. Purification and properties of pyruvate kinase type M2 from rat lung (1982), Biochim. Biophys. Acta, 717, 337-347.
[Nagao 1982] Nagao, Y.; Miyazaki, K.; Matuo, Y.; Yamashita, J.; Horio, T. Difference in physical and chemical properties between muscle-type and spleen-type isoenzymes of pyruvate kinase in rat (1982), Biochem. Biophys. Res. Commun., 104, 713-719.
[Srivastava 1985] Srivastava, L.K.; Baquer, N.Z. Purification and properties of rat brain pyruvate kinase (1985), Arch. Biochem. Biophys., 236, 703-713.
[Ireland 1980] Ireland, R.J.; De Luca, V.; Dennis, D.T. Characterization and kinetics of isoenzymes of pyruvate kinase from developing castor bean endosperm (1980), Plant Physiol., 65, 1188-1193.
[Plaxton 1988] Plaxton, W.C. Purification of pyruvate kinase from germinating castor bean endosperm (1988), Plant Physiol., 86, 1064-1069.
[Plaxton 1990] Plaxton, W.C.; Dennis, D.T.; Knowles, V.L. Purification of leucoplast pyruvate kinase from developing castor bean endosperm (1990), Plant Physiol., 94, 1528-1534.
[Kayne 1973] Kayne, F.J. Pyruvate kinase (1973), The Enzymes,3rd Ed. (Boyer,P. D. ,ed. ), 8, 353-382.
[Ambasht 2002] Ambasht, P.K.; Kayastha, A.M. Plant pyruvate kinase (2002), Biol. Plant., 45, 1-10.
[Hu 1996] Hu, Z.; Plaxton, W.C. Purification and characterization of cytosolic pyruvate kinase from leaves of the castor oil plant (1996), Arch. Biochem. Biophys., 333, 298-307.
[Wan 1995] Wan, J.; Blakeley, S.D.; Dennis, D.T.; Ko, K. Import characteristics of a leucoplast pyruvate kinase are influenced by a 19-amino-acid domain within the protein (1995), J. Biol. Chem., 270, 16731-16739.
[Feksa 2004] Feksa, L.R.; Cornelio, A.; Dutra-Filho, C.S.; De Souza Wyse, A.T.; Wajner, M.; Wannmacher, C.M. Inhibition of pyruvate kinase activity by cystine in brain cortex of rats (2004), Brain Res., 1012, 93-100.
[Feksa 2003] Feksa, L.R.; Cornelio, A.R.; Dutra-Filho, C.S.; de Souza Wyse, A.T.; Wajner, M.; Wannmacher, C.M. Characterization of the inhibition of pyruvate kinase caused by phenylalanine and phenylpyruvate in rat brain cortex (2003), Brain Res., 968, 199-205.
[Feksa 2005] Feksa, L.R.; Cornelio, A.; Dutra-Filho, C.S.; Wyse, A.T.; Wajner, M.; Wannmacher, C.M. The effects of the interactions between amino acids on pyruvate kinase activity from the brain cortex of young rats (2005), Int. J. Dev. Neurosci., 23, 509-514.
[Peltier 2005] Peltier, S.; Burelle, Y.; Novel-Chate, V.; Demaison, L.; Verdys, M.; Saks, V.; Keriel, C.; Leverve, X.M. Effect of exogenous adenosine and monensin on glycolytic flux in isolated perfused normoxic rat hearts: role of pyruvate kinase (2005), Mol. Cell. Biochem., 277, 55-61.
[Andre 2007] Andre, C.; Froehlich, J.E.; Moll, M.R.; Benning, C. A heteromeric plastidic pyruvate kinase complex involved in seed oil biosynthesis in Arabidopsis (2007), Plant Cell, 19, 2006-2022.
[Turner 2005] Turner, W.L.; Knowles, V.L.; Plaxton, W.C. Cytosolic pyruvate kinase: subunit composition, activity, and amount in developing castor and soybean seeds, and biochemical characterization of the purified castor seed enzyme (2005), Planta, 222, 1051-1062.
[Ameho 2008] Ameho, C.K.; Chen, C.Y.; Smith, D.; Sanchez-Moreno, C.; Milbury, P.E.; Blumberg, J.B. Antioxidant activity and metabolite profile of quercetin in vitamin-E-depleted rats (2008), J. Nutr. Biochem., 19, 467-474.
[Detaille 2008] Detaille, D.; Sanchez, C.; Sanz, N.; Lopez-Novoa, J.M.; Leverve, X.; El-Mir, M.Y. Interrelation between the inhibition of glycolytic flux by silibinin and the lowering of mitochondrial ROS production in perifused rat hepatocytes (2008), Life Sci., 82, 1070-1076.
[Doran 2008] Doran, P.; OConnell, K.; Gannon, J.; Kavanagh, M.; Ohlendieck, K. Opposite pathobiochemical fate of pyruvate kinase and adenylate kinase in aged rat skeletal muscle as revealed by proteomic DIGE analysis (2008), Proteomics, 8, 364-377.
[Lepper 2009] Lepper, T.W.; Oliveira, E.; Koch, G.D.; Berlese, D.B.; Feksa, L.R. Lead inhibits in vitro creatine kinase and pyruvate kinase activity in brain cortex of rats (2009), Toxicol. In Vitro, 24, 1045-1051.
[Ryu 2008] Ryu, H.; Walker, J.K.; Kim, S.; Koo, N.; Barak, L.S.; Noguchi, T.; Kang, B.Y.; Kim, K.M. Regulation of M2-type pyruvate kinase mediated by the high-affinity IgE receptors is required for mast cell degranulation (2008), Br. J. Pharmacol., 154, 1035-1046.
[O’Connell 2008] O’Connell, K.; Doran, P.; Gannon, J.; Ohlendieck, K. Lectin-based proteomic profiling of aged skeletal muscle: decreased pyruvate kinase isozyme M1 exhibits drastically increased levels of N-glycosylation (2008), Eur. J. Cell Biol., 87, 793-805.
[Delwing 2009] Delwing, D.; Delwing de Lima, D.; Scolaro, B.; Kuss, G.G.; Cruz, J.G.; Wyse, A.T. Protective effect of antioxidants on cerebrum oxidative damage caused by arginine on pyruvate kinase activity (2009), Metab. Brain Dis., 24, 469-479.
[Ishida 2009] Ishida, A.; Noda, Y.; Ueda, T. Synaptic vesicle-bound pyruvate kinase can support vesicular glutamate uptake (2009), Neurochem. Res., 34, 807-818.
[Axerio-Cilies 2012] Axerio-Cilies, P.; See, R.H.; Zoraghi, R.; Worral, L.; Lian, T.; Stoynov, N.; Jiang, J.; Kaur, S.; Jackson, L.; Gong, H.; Swayze, R.; Amandoron, E.; Kumar, N.S.; Moreau, A.; Hsing, M.; Strynadka, N.C.; McMaster, W.R.; Finlay, B.B.; Foster, L.J.; Young, R.N.; Reiner, N.E.; Cherkasov, A. Cheminformatics-driven discovery of selective, nanomolar inhibitors for staphylococcal pyruvate kinase (2012), ACS Chem. Biol., 7, 350-359.
[Zoraghi 2010] Zoraghi, R.; See, R.H.; Gong, H.; Lian, T.; Swayze, R.; Finlay, B.B.; Brunham, R.C.; McMaster, W.R.; Reiner, N.E. Functional analysis, overexpression, and kinetic characterization of pyruvate kinase from methicillin-resistant Staphylococcus aureus (2010), Biochemistry, 49, 7733-7747.
[Kumar 2012] Kumar, N.S.; Amandoron, E.A.; Cherkasov, A.; Finlay, B.B.; Gong, H.; Jackson, L.; Kaur, S.; Lian, T.; Moreau, A.; Labriere, C.; Reiner, N.E.; See, R.H.; Strynadka, N.C.; Thorson, L.; Wong, E.W.; Worrall, L.; Zoraghi, R.; Young, R.N. Optimization and structure-activity relationships of a series of potent inhibitors of methicillin-resistant Staphylococcus aureus (MRSA) pyruvate kinase as novel antimicrobial agents (2012), Bioorg. Med. Chem., 20, 7069-7082.
[Labriere 2017] Labriere, C.; Gong, H.; Finlay, B.B.; Reiner, N.E.; Young, R.N. Further investigation of inhibitors of MRSA pyruvate kinase towards the conception of novel antimicrobial agents (2017), Eur. J. Med. Chem., 125, 1-13 .
[El-Sayed 2016] El-Sayed, M.; Zoraghi, R.; Reiner, N.; Suzen, S.; Ohlsen, K.; Lalk, M.; Altanlar, N.; Hilgeroth, A. Novel inhibitors of the methicillin-resistant Staphylococcus aureus (MRSA)-pyruvate kinase (2016), J. Enzyme Inhib. Med. Chem., 31, 1666-1671 .
[Wulfert 2020] Wulfert, S.; Schilasky, S.; Krueger, S. Transcriptional and biochemical characterization of cytosolic pyruvate kinases in Arabidopsis thaliana (2020), Plants (Basel), 9, 353 .